MNXR148842: mannotetraose 2-alpha-N-acetylglucosaminyltransferase

Reaction: UDP + alpha-D-Man-(1->3)-[alpha-D-GlcNAc-(1->2)]-alpha-D-Man-(1->2)-alpha-D-Man-(1->2)-D-Man = alpha-D-Man-(1->3)-alpha-D-Man-(1->2)-alpha-D-Man-(1->2)-D-Man + UDP-N-acetyl-D-glucosamine
Not balanced or not checked.
Compounds:
- UDP (MNXM1102130; keggG:G10619)
- alpha-D-Man-(1->3)-[alpha-D-GlcNAc-(1->2)]-alpha-D-Man-(1->2)-alpha-D-Man-(1->2)-D-Man (MNXM3905; chebi:29111), C32H55NO26, charge 0, SMILES CC(=O)N[C@H]1[C@@H](O[C@@H]2[C@@H](O[C@@H]3[C@@H](O[C@@H]4C(O)O[C@H](CO)[C@@H](O)[C@@H]4O)O[C@H](CO)[C@@H](O)[C@@H]3O)O[C@H](CO)[C@@H](O)[C@@H]2O[C@H]2O[C@H](CO)[C@@H](O)[C@H](O)[C@@H]2O)O[C@H](CO)[C@@H](O)[C@@H]1O
- alpha-D-Man-(1->3)-alpha-D-Man-(1->2)-alpha-D-Man-(1->2)-D-Man (MNXM3906; chebi:17631), C24H42O21, charge 0, SMILES OC[C@H]1O[C@H](O[C@@H]2[C@H](O)[C@@H](O[C@@H]3[C@@H](O[C@@H]4C(O)O[C@H](CO)[C@@H](O)[C@@H]4O)O[C@H](CO)[C@@H](O)[C@@H]3O)O[C@H](CO)[C@H]2O)[C@@H](O)[C@@H](O)[C@@H]1O
- UDP-N-acetyl-D-glucosamine (MNXM736712; keggG:G10610)
EC numbers: 2.4.1.138 (mannotetraose 2-alpha-N-acetylglucosaminyltransferase)

The same reaction in each source database:
- KEGG R06014: UDP-N-acetyl-D-glucosamine + G00172 <=> UDP + G07376
